ziprasidone
Homo sapiens, Comparative Toxicogenomics Database, MeSH C092292

Ziprasidone results in increased expression of mRNA:
- HMGCR, HMGCS1, SC5D (PMID 17052361)

Ziprasidone binds to protein:
- ALB (PMID 31400341)

Ziprasidone results in decreased activity of protein:
- KCNH2 (PMID 28551711)

Ziprasidone results in decreased localization of protein:
- SOX17 (PMID 24154490)

Interactions in context:
- stearic acid inhibits the reaction [ziprasidone binds to ALB protein] (PMID 31400341)
- [ziprasidone results in increased reduction of Cysteine] which results in increased activity of ALB protein (PMID 31400341)
- ziprasidone inhibits the reaction [Ketanserin binds to HTR2A protein] (PMID 16314884)
- ziprasidone inhibits the reaction [SLC22A5 protein results in increased uptake of Carnitine] (PMID 30465787)

Effects on cell and tissue processes:
- ziprasidone results in decreased positive regulation of protein import into nucleus, in Pluripotent Stem Cells, Cells, Cultured (PMID 24154490)
